A lipid-related gene of Caenorhabditis elegans (LIPID MAPS Proteome Database).

EC Number: 1.14.19.-
Function: Delta(9)-fatty-acid desaturase that acts preferentially on stearoyl-CoA. Also acts on vaccenyl-coA and heptadecanyol-CoA. {ECO:0000269 PubMed:10872837, ECO:0000269 PubMed:16839188}.
Similarity: Belongs to the fatty acid desaturase family. {ECO:0000305}.
Subcellular Location: Membrane {ECO:0000305}; Multi-pass membrane protein {ECO:0000305}.
KEGG pathways: Biosynthesis of unsaturated fatty acids; Fatty acid metabolism
GO function: stearoyl-CoA 9-desaturase activity (IGI)
GO process: innate immune response (IEP); long-chain fatty acid biosynthetic process (IGI); multicellular organismal development (IGI)
GO component: integral component of endoplasmic reticulum membrane (ISS)
Domains: Fatty acid desaturase, type 1; Fatty acid desaturase, type 1, core

Together, these records describe fat-6, Protein FAT-6 (Caenorhabditis elegans).